Pathway figure: IFNG/CXCL10 signaling pathway in vitiligo
Paper: Interfering with the IFN-γ/CXCL10 pathway to develop new targeted treatments for vitiligo. Mehdi Rashighi, et al. Ann Transl Med. 2015 Dec;3(21):343. PMC4690998, Figure 1
Text mining of the figure suggests these Homo sapiens genes: AMELX, CD8A, JAK1, CXCL10, CXCR3, JAK2, CD8B, TYK2, JAK3

Caption: IFN-γ/CXCL10 signaling pathway in vitiligo. Binding of IFN-γ to its receptor (IFN-γR) activates the JAK-STAT pathway and leads to CXCL10 secretion in the skin. CXCL10 promotes recruitment of additional autoreactive CD8+ T cells through its cognate receptor (CXCR3), which increases inflammation through a positive feedback loop. Compounds that have been developed to target each step are indicated in red.
